Drug: Formestane (INN)
KEGG drug D07260
Also called: Lentaron (TN)

Properties:
  Formula: C19H26O3
  Exact mass: 302.1882
  Mol weight: 302.41

Efficacy:
  Antineoplastic, Estrogen biosynthesis inhibitor

Targets:
  CYP19A1 (ARO)

Pathways of the targets:
  Steroid hormone biosynthesis (hsa00140)

Class:
  Antineoplastic
  DG01596  Aromatase inhibitor

Classification:
  Anatomical Therapeutic Chemical (ATC) classification > L ANTINEOPLASTIC AND IMMUNOMODULATING AGENTS > L02 ENDOCRINE THERAPY > L02B HORMONE ANTAGONISTS AND RELATED AGENTS > L02BG Aromatase inhibitors > L02BG02 Formestane
  Drug groups > Antineoplastic > DG01596  Aromatase inhibitor
  Target-based classification of drugs > Enzymes > Oxidoreductases (EC1) > Cytochrome P450 > CYP19A1 (ARO)

Comment:
  Aromatase inhibitor
  ATC code: L02BG02

Cross-references:
  CAS: 566-48-3
  PubChem: 51091598
  LigandBox: D07260
  NIKKAJI: J337.162J
